Reaction: reduced [NADPH--hemoprotein reductase] (MNXM1090405) + 4alpha,5beta-5,20-epoxytax-11-ene-4-ol (MNXM1410627) + O2 (MNXM735438) = oxidized [NADPH--hemoprotein reductase] (MNXM1090406) + 4alpha,5beta-5,20-epoxytax-11-ene-4,9-diol (MNXM1410628) + H2O (WATER)
Not balanced or not checked.
Compounds:
- reduced [NADPH--hemoprotein reductase] (MNXM1090405; rheaG:11964)
- 4alpha,5beta-5,20-epoxytax-11-ene-4-ol (MNXM1410627; chebi:229707), C20H32O2, charge 0, SMILES CC1=C2CC[C@]3(C)CC[C@H]4OC[C@@]4(O)[C@H]3C[C@H](CC1)C2(C)C
- O2 (MNXM735438; chebi:15379), O2, charge 0, SMILES O=O
- oxidized [NADPH--hemoprotein reductase] (MNXM1090406; rheaG:11965)
- 4alpha,5beta-5,20-epoxytax-11-ene-4,9-diol (MNXM1410628; chebi:229708), C20H32O3, charge 0, SMILES CC1=C2C[C@H](O)[C@]3(C)CC[C@H]4OC[C@@]4(O)[C@H]3C[C@H](CC1)C2(C)C
- H2O (WATER; mnx:WATER), H2O, charge 0, SMILES [H]O[H]

The same reaction in each source database:
- Rhea: 4alpha,5beta-5,20-epoxytax-11-ene-4-ol + reduced [NADPH--hemoprotein reductase] + O2 = 4alpha,5beta-5,20-epoxytax-11-ene-4,9-diol + oxidized [NADPH--hemoprotein reductase] + H2O + H(+)

Names: taxane 9alpha-hydroxylase
EC numbers: 1.14.14.185 (taxane 9alpha-hydroxylase)
Source identifiers: Rhea 79167
MetaNetX MNXR202983
